A KEGG reference pathway (all organisms)

## Reaction sequence 1
Step 1: (19E)-Geissoschizine => 3,17-Didehydrostemmadenine. Reaction R13342: (19E)-Geissoschizine + Oxygen + [Reduced NADPH---hemoprotein reductase] + H+ <=> 3,17-Didehydrostemmadenine + [Oxidized NADPH---hemoprotein reductase] + 2 H2O [EC 1.14.19.80]. Catalysed by (19E)-geissoschizine oxidase (GO, K27780).
Step 2: 3,17-Didehydrostemmadenine => 17-Dehydrostemmadenine. Reaction R13348: 17-Dehydrostemmadenine + NADP+ <=> 3,17-Didehydrostemmadenine + NADPH [EC 1.5.1.56]. Catalysed by 3,17-didehydrostemmadenine reductase (REDOX1, K27789).
Step 3: 17-Dehydrostemmadenine => Stemmadenine. Reaction R13349: Stemmadenine + NADP+ <=> 17-Dehydrostemmadenine + NADPH + H+ [EC 1.1.1.439]. Catalysed by 17-dehydrostemmadenine reductase (REDOX2, K27790).
Step 4: Stemmadenine => Stemmadenine acetate. Reaction R13343: Stemmadenine + Acetyl-CoA <=> Stemmadenine acetate + CoA [EC 2.3.1.323]. Catalysed by stemmadenine O-acetyltransferase (SAT, K27791).
Step 5: Stemmadenine acetate => Precondylocarpine acetate. Reaction R13344: Stemmadenine acetate + Oxygen <=> Precondylocarpine acetate + Hydrogen peroxide [EC 1.21.3.11]. Catalysed by precondylocarpine acetate synthase (PAS, K27792).
Step 6: Precondylocarpine acetate => Dihydroprecondylocarpine acetate. Reaction R13345: Dihydroprecondylocarpine acetate + NADP+ <=> Precondylocarpine acetate + NADPH + H+ [EC 1.3.1.128]. Catalysed by dihydroprecondylocarpine acetate synthase (DPAS, K27793).
Step 7: Dihydroprecondylocarpine acetate => Dehydrosecodine. Reaction R13376: Dihydroprecondylocarpine acetate <=> Dehydrosecodine + Acetate [EC 1.3.1.128]. Enzyme: precondylocarpine acetate reductase.
Step 8: Reaction R13346: Dehydrosecodine <=> Tabersonine [EC 5.5.1.38]. Catalysed by tabersonine synthase (TS, K27795).
Step 9: Tabersonine => 16-Hydroxytabersonine. Reaction R05855: Tabersonine + [Reduced NADPH---hemoprotein reductase] + Oxygen <=> 16-Hydroxytabersonine + [Oxidized NADPH---hemoprotein reductase] + H2O [EC 1.14.14.103]. Catalysed by tabersonine 16-hydroxylase (CYP71D12, K12696).
Step 10: 16-Hydroxytabersonine => 16-Methoxytabersonine. Reaction R05885: 16-Hydroxytabersonine + S-Adenosyl-L-methionine <=> 16-Methoxytabersonine + S-Adenosyl-L-homocysteine + H+ [EC 2.1.1.94]. Catalysed by tabersonine 16-O-methyltransferase (K21895).
Step 11: 16-Methoxytabersonine => (3R)-3-Hydroxy-16-methoxy-1,2-didehydro-2,3-dihydrotabersonine. Reaction R11810: 16-Methoxytabersonine + [Reduced NADPH---hemoprotein reductase] + Oxygen <=> (3R)-3-Hydroxy-16-methoxy-1,2-didehydro-2,3-dihydrotabersonine + [Oxidized NADPH---hemoprotein reductase] + H2O [EC 1.14.14.50]. Catalysed by tabersonine 3-oxygenase (CYP71D1, K22365).
Step 12: (3R)-3-Hydroxy-16-methoxy-1,2-didehydro-2,3-dihydrotabersonine => 16-Methoxy-2,3-dihydro-3-hydroxytabersonine. Reaction R11777: 16-Methoxy-2,3-dihydro-3-hydroxytabersonine + Acceptor <=> (3R)-3-Hydroxy-16-methoxy-1,2-didehydro-2,3-dihydrotabersonine + Reduced acceptor [EC 1.1.99.41]. Catalysed by 3-hydroxy-1,2-didehydro-2,3-dihydrotabersonine reductase (T3R, K22323).
Step 13: 16-Methoxy-2,3-dihydro-3-hydroxytabersonine => Desacetoxyvindoline. Reaction R04013: S-Adenosyl-L-methionine + 16-Methoxy-2,3-dihydro-3-hydroxytabersonine <=> S-Adenosyl-L-homocysteine + Desacetoxyvindoline [EC 2.1.1.99]. Catalysed by 3-hydroxy-16-methoxy-2,3-dihydrotabersonine N-methyltransferase (NMT, K21896).
Step 14: Desacetoxyvindoline => Deacetylvindoline. Reaction R05857: Desacetoxyvindoline + 2-Oxoglutarate + Oxygen <=> Deacetylvindoline + Succinate + CO2 [EC 1.14.11.20]. Catalysed by deacetoxyvindoline 4-hydroxylase (D4H, K12697).
Step 15: Deacetylvindoline => Vindoline. Reaction R03230: Acetyl-CoA + Deacetylvindoline <=> CoA + Vindoline [EC 2.3.1.107]. Catalysed by deacetylvindoline O-acetyltransferase (DAT, K12698).
Step 16: From the product of step 7: Reaction R13347: Dehydrosecodine <=> Catharanthine [EC 5.5.1.37]. Catalysed by catharanthine synthase (CS, K27794).
Step 17: Reaction R05858: Vindoline + Catharanthine <=> 3',4'-Anhydrovinblastine. Catalysed by peroxidase PRX1 (PRX1, K27796). Genes: Arabidopsis AT1G71695.
Step 18: Reaction R05859: 3',4'-Anhydrovinblastine <=> Vinblastine.

## Reaction sequence 2
Step 1: (19E)-Geissoschizine => Polyneuridine aldehyde. Reaction R05829: (19E)-Geissoschizine + [Reduced NADPH---hemoprotein reductase] + Oxygen <=> Polyneuridine aldehyde + [Oxidized NADPH---hemoprotein reductase] + 2 H2O [EC 1.14.19.81, 1.14.14.-]. Catalysed by polyneuridine aldehyde synthase (SBE2, K27776).
Step 2: Polyneuridine aldehyde => 16-Epivellosimine. Reaction R05825: Polyneuridine aldehyde + H2O <=> 16-Epivellosimine + CO2 + Methanol [EC 3.1.1.78]. Catalysed by polyneuridine-aldehyde esterase (PNAE, K08233).
Step 3: 16-Epivellosimine => Vinorine. Reaction R05876: Acetyl-CoA + 16-Epivellosimine <=> CoA + Vinorine [EC 2.3.1.160]. Catalysed by vinorine synthase (K12694).
Step 4: Vinorine => Vomilenine. Reaction R05877: Vinorine + [Reduced NADPH---hemoprotein reductase] + Oxygen <=> Vomilenine + [Oxidized NADPH---hemoprotein reductase] + H2O [EC 1.14.14.104]. Catalysed by vinorine hydroxylase (CYP5437, K22326).
Step 5: Vomilenine => 1,2-Dihydrovomilenine. Reaction R05878: 1,2-Dihydrovomilenine + NADP+ <=> Vomilenine + NADPH + H+ [EC 1.5.1.32]. Catalysed by vomilenine reductase (VR, K27777).
Step 6: 1,2-Dihydrovomilenine => 17-O-Acetylnorajmaline. Reaction R05879: 17-O-Acetylnorajmaline + NADP+ <=> 1,2-Dihydrovomilenine + NADPH + H+ [EC 1.3.1.73]. Catalysed by 1,2-dihydrovomilenine 19,20-reductase (DHVR, RR4, K27778).
Step 7: 17-O-Acetylnorajmaline => Norajmaline. Reaction R05880: 17-O-Acetylnorajmaline + H2O <=> Norajmaline + Acetate [EC 3.1.1.80]. Catalysed by acetylajmaline esterase (AAE, K21026).
Step 8: Norajmaline => Ajmaline. Reaction R05881: Norajmaline + S-Adenosyl-L-methionine <=> Ajmaline + S-Adenosyl-L-homocysteine [EC 2.1.1.392, 2.1.1.-]. Catalysed by norajmaline N-methyltransferase (NNMT, K27779).

## Reaction sequence 3
Step 1: L-Tryptophan => Tryptamine. Reaction R00685: L-Tryptophan <=> Tryptamine + CO2 [EC 4.1.1.105, 4.1.1.28]. Catalysed by aromatic-L-amino-acid/L-tryptophan decarboxylase (DDC, TDC, K01593); L-tryptophan decarboxylase (PSID, K22433). Genes: human DDC; Arabidopsis AAS.
Step 2: Tryptamine => 4-Hydroxytryptamine. Reaction R11912: Tryptamine + Reduced acceptor + Oxygen <=> 4-Hydroxytryptamine + Acceptor + H2O [EC 1.14.99.59]. Catalysed by tryptamine 4-monooxygenase (PSIH, K22434).
Step 3: 4-Hydroxytryptamine => Norbaeocystin. Reaction R11933: ATP + 4-Hydroxytryptamine <=> ADP + Norbaeocystin [EC 2.7.1.222]. Catalysed by 4-hydroxytryptamine kinase (PSIK, K22435).
Step 4: Norbaeocystin => Baeocystin. Reaction R11935: S-Adenosyl-L-methionine + Norbaeocystin <=> S-Adenosyl-L-homocysteine + Baeocystin [EC 2.1.1.345]. Catalysed by psilocybin synthase (PSIM, K22436).
Step 5: Baeocystin => Psilocybin. Reaction R11936: S-Adenosyl-L-methionine + Baeocystin <=> S-Adenosyl-L-homocysteine + Psilocybin [EC 2.1.1.345]. Catalysed by psilocybin synthase (PSIM, K22436).
Step 6: Reaction R12142: Psilocybin <=> Psilocin.
Step 7: Psilocin => Psilocybin. Reaction R08480: ATP + Psilocin <=> ADP + Psilocybin [EC 2.7.1.222]. Catalysed by 4-hydroxytryptamine kinase (PSIK, K22435).

## Reaction sequence 4
Step 1: L-Tryptophan => Tryptamine. Reaction R00685 (DDC, PSID), as in step 1 of reaction sequence 3.
Step 2: Tryptamine + Secologanin => 3-alpha(S)-Strictosidine. Reaction R03738: 3-alpha(S)-Strictosidine + H2O <=> Tryptamine + Secologanin [EC 3.5.99.13]. Catalysed by strictosidine synthase (STR1, K01757). Genes: Arabidopsis SS3, AT1G74010, SS2.
Step 3: 3-alpha(S)-Strictosidine => Strictosidine aglycone. Reaction R03820: 3-alpha(S)-Strictosidine + H2O <=> Strictosidine aglycone + D-Glucose [EC 3.2.1.105]. Catalysed by strictosidine beta-D-glucosidase (SGR1, K12693).
Step 4: Reaction R05844: Strictosidine aglycone <=> Dialdehyde. Non-enzymatic.
Step 5: Dialdehyde => 4,21-Dehydrocorynantheine aldehyde. Reaction R05845: Dialdehyde + H+ <=> 4,21-Dehydrocorynantheine aldehyde + H2O. Non-enzymatic.
Step 6: Reaction R05824: 4,21-Dehydrocorynantheine aldehyde <=> 4,21-Dehydrogeissoschizine. Non-enzymatic.
Step 7: 4,21-Dehydrogeissoschizine <=> (19E)-Geissoschizine. Reaction R03860: (19E)-Geissoschizine + NADP+ <=> 4,21-Dehydrogeissoschizine + NADPH [EC 1.3.1.36]. Catalysed by geissoschizine synthase (GS, K23493).

## Reaction sequence 5
Step 1: (19E)-Geissoschizine => 3,17-Didehydrostemmadenine. Reaction R13342 (GO), as in step 1 of reaction sequence 1.
Step 2: 3,17-Didehydrostemmadenine => 17-Dehydropreakuammicine. Reaction R13329: 3,17-Didehydrostemmadenine <=> 17-Dehydropreakuammicine + H+ [EC 1.14.19.80]. Catalysed by (19E)-geissoschizine oxidase (GO, K27780).
Step 3: 17-Dehydropreakuammicine => Norfluorocurarine. Reaction R13330: 17-Dehydropreakuammicine + H2O <=> Norfluorocurarine + Methanol + CO2 [EC 3.1.1.123]. Catalysed by dehydropreakuammicine esterase (NS, K27781).
Step 4: Norfluorocurarine => 18-Hydroxynorfluorocurarine. Reaction R13332: Norfluorocurarine + [Reduced NADPH---hemoprotein reductase] + Oxygen <=> 18-Hydroxynorfluorocurarine + [Oxidized NADPH---hemoprotein reductase] + H2O [EC 1.14.14.188]. Catalysed by norfluorocurarine 18-hydroxylase (NO, K27782).
Step 5: 18-Hydroxynorfluorocurarine => Wieland-Gumlich aldehyde. Reaction R13333: 18-Hydroxynorfluorocurarine + NADPH + H+ <=> Wieland-Gumlich aldehyde + NADP+ [EC 1.5.1.57]. Catalysed by 18-hydroxynorfluorocurarine reductase (WS, K27783).
Step 6: Wieland-Gumlich aldehyde => Prestrychnine. Reaction R13334: Wieland-Gumlich aldehyde + Malonyl-CoA <=> Prestrychnine + CoA [EC 2.3.1.325]. Catalysed by 17,18-epoxy-17-hydroxycur-19-ene N-malonyltransferase (AT, K27784).
Step 7: Prestrychnine => Strychnine. Reaction R13336: Prestrychnine <=> Strychnine + CO2 + H2O. Non-enzymatic.

## Reaction sequence 6
Step 1: Chanoclavine-I aldehyde => Dihydrochanoclavine-I aldehyde. Reaction R12090: Dihydrochanoclavine-I aldehyde + NADP+ <=> Chanoclavine-I aldehyde + NADPH + H+ [EC 1.3.1.100]. Catalysed by chanoclavine-I aldehyde reductase (FGAOX3, K19182).
Step 2: Dihydrochanoclavine-I aldehyde => 6,8-Dimethyl-6,7-didehydroergoline. Reaction R12091: Dihydrochanoclavine-I aldehyde + H+ <=> 6,8-Dimethyl-6,7-didehydroergoline + H2O. Non-enzymatic.
Step 3: 6,8-Dimethyl-6,7-didehydroergoline => Festuclavine. Reaction R10163: Festuclavine + NAD+ <=> 6,8-Dimethyl-6,7-didehydroergoline + NADH + H+ [EC 1.5.1.44]. Catalysed by festuclavine dehydrogenase (FGAFS, K19183).
Step 4: Reaction R12093: Festuclavine <=> Fumigaclavine B.
Step 5: Fumigaclavine B => Fumigaclavine A. Reaction R10200: Acetyl-CoA + Fumigaclavine B <=> CoA + Fumigaclavine A [EC 2.3.1.205]. Catalysed by fumigaclavine B O-acetyltransferase (FGAAT, K19184).
Step 6: Fumigaclavine A => Fumigaclavine C. Reaction R10201: Fumigaclavine A + Dimethylallyl diphosphate <=> Fumigaclavine C + Diphosphate [EC 2.5.1.100]. Catalysed by fumigaclavine A dimethylallyltransferase (FGAPT1, K14135).

## Reaction sequence 7
Step 1: L-Tryptophan => 4-(3-Methylbut-2-enyl)-L-tryptophan. Reaction R01657: Dimethylallyl diphosphate + L-Tryptophan <=> Diphosphate + 4-(3-Methylbut-2-enyl)-L-tryptophan [EC 2.5.1.34]. Catalysed by tryptophan 4-dimethylallyltransferase (FGAPT2, K14130).
Step 2: 4-(3-Methylbut-2-enyl)-L-tryptophan => 4-Dimethylallyl-L-abrine. Reaction R10166: 4-(3-Methylbut-2-enyl)-L-tryptophan + S-Adenosyl-L-methionine <=> 4-Dimethylallyl-L-abrine + S-Adenosyl-L-homocysteine [EC 2.1.1.261]. Catalysed by 4-dimethylallyltryptophan N-methyltransferase (FGAMT, K18884).
Step 3: Reaction R12104: 4-Dimethylallyl-L-abrine <=> Chanoclavine-I.
Step 4: Chanoclavine-I => Chanoclavine-I aldehyde. Reaction R10128: Chanoclavine-I + NAD+ <=> Chanoclavine-I aldehyde + NADH + H+ [EC 1.1.1.332]. Catalysed by chanoclavine-I dehydrogenase (ChaDH, K17746).

## Further reactions
- (19E)-Geissoschizine => Rhazimal. Reaction R13378: (19E)-Geissoschizine + [Reduced NADPH---hemoprotein reductase] + Oxygen <=> Rhazimal + [Oxidized NADPH---hemoprotein reductase] + 2 H2O [EC 1.14.14.187]. Catalysed by rhazimal synthase (RHS, K27859).
- Rhazimal => Rhazimol. Reaction R13377: Rhazimol + NADP+ <=> Rhazimal + NADPH + H+ [EC 1.1.1.440]. Catalysed by rhazimal reductase (RHR, K27860).
- Rhazimol => Akuammiline. Reaction R13362: Acetyl-CoA + Rhazimol <=> CoA + Akuammiline [EC 2.3.1.322]. Catalysed by akuammiline synthase 1 (AKS1, K27839); akuammiline synthase 2 (AKS2, K27840).
- Reaction R05853: Stemmadenine <=> Tabersonine.
- Tabersonine => Lochnericine. Reaction R05866: Tabersonine + NADPH + H+ + Oxygen <=> Lochnericine + NADP+ + H2O.
- Reaction R05867: Lochnericine <=> Horhammericine.
- Reaction R05868: Tabersonine <=> Horhammericine.
- Reaction R05869: Tabersonine <=> Minovincinine.
- Minovincinine => Echitovenine. Reaction R05870: Minovincinine + Acetyl-CoA <=> Echitovenine + CoA. Catalysed by minovincinine 19-hydroxy-O-acetyltransferase (MAT, K12699).
- Reaction R05872: Tabersonine <=> 19-Hydroxytabersonine.
- Reaction R05871: 19-Hydroxytabersonine <=> Horhammericine.
- Reaction R05886: Tabersonine <=> Lochnerinine.
- Tabersonine => (3R)-3-Hydroxy-1,2-didehydro-2,3-dihydrotabersonine. Reaction R11811: Tabersonine + [Reduced NADPH---hemoprotein reductase] + Oxygen <=> (3R)-3-Hydroxy-1,2-didehydro-2,3-dihydrotabersonine + [Oxidized NADPH---hemoprotein reductase] + H2O [EC 1.14.14.50]. Catalysed by tabersonine 3-oxygenase (CYP71D1, K22365).
- (3R)-3-Hydroxy-1,2-didehydro-2,3-dihydrotabersonine => (3R)-3-Hydroxy-2,3-dihydrotabersonine. Reaction R11802: (3R)-3-Hydroxy-2,3-dihydrotabersonine + Acceptor <=> (3R)-3-Hydroxy-1,2-didehydro-2,3-dihydrotabersonine + Reduced acceptor [EC 1.1.99.41]. Catalysed by 3-hydroxy-1,2-didehydro-2,3-dihydrotabersonine reductase (T3R, K22323).
- Reaction R05854: Stemmadenine <=> Catharanthine.
- Reaction R05860: Vinblastine <=> Vincristine.
- Reaction R05826: 16-Epivellosimine <=> Vellosimine. Non-enzymatic.
- Vellosimine => 10-Deoxysarpagine. Reaction R05827: 10-Deoxysarpagine + NADP+ <=> Vellosimine + NADPH + H+ [EC 1.1.1.273]. Enzyme: vellosimine dehydrogenase.
- 10-Deoxysarpagine => Sarpagine. Reaction R05828: 10-Deoxysarpagine + [Reduced NADPH---hemoprotein reductase] + Oxygen <=> Sarpagine + [Oxidized NADPH---hemoprotein reductase] + H2O [EC 1.14.14.136]. Enzyme: deoxysarpagine hydroxylase.
- Vomilenine => Raucaffricine. Reaction R05882: UDP-glucose + Vomilenine <=> UDP + Raucaffricine [EC 2.4.1.219]. Catalysed by raucaffricine beta-D-glucosidase / vomilenine glucosyltransferase (RG, K12695).
- Raucaffricine => Vomilenine. Reaction R03703: Raucaffricine + H2O <=> Vomilenine + D-Glucose [EC 3.2.1.125]. Catalysed by raucaffricine beta-D-glucosidase / vomilenine glucosyltransferase (RG, K12695).
- 17-O-Acetylnorajmaline => 17-O-Acetylajmaline. Reaction R12138: 17-O-Acetylnorajmaline + S-Adenosyl-L-methionine <=> 17-O-Acetylajmaline + S-Adenosyl-L-homocysteine.
- 17-O-Acetylajmaline => Ajmaline. Reaction R07513: 17-O-Acetylajmaline + H2O <=> Ajmaline + Acetate [EC 3.1.1.80]. Catalysed by acetylajmaline esterase (AAE, K21026).
- Ajmaline => 4-Methylajmaline. Reaction R13356: S-Adenosyl-L-methionine + Ajmaline <=> S-Adenosyl-L-homocysteine + 4-Methylajmaline [EC 2.1.1.393]. Catalysed by ajmaline N-methyltransferase (ANMT, K27844).
- Reaction R08481: Tryptamine <=> Physostigmine.
- Reaction R08482: Tryptamine <=> Harman.
- Reaction R08483: Tryptamine <=> Calligonine.
- Reaction R08484: Tryptamine <=> Harmaline.
- Reaction R08485: Harmaline <=> Harmine [EC 1.3.-.-].
- Reaction R08486: Harmaline <=> Tetrahydroharmine [EC 1.5.-.-].
- Reaction R08495: 3-alpha(S)-Strictosidine <=> Strychnine.
- Strychnine => 10-Hydroxystrychnine. Reaction R13338: Strychnine + [Reduced NADPH---hemoprotein reductase] + Oxygen <=> 10-Hydroxystrychnine + [Oxidized NADPH---hemoprotein reductase] + H2O [EC 1.14.14.189]. Catalysed by strychnine 10-hydroxylase (K27786).
- 10-Hydroxystrychnine => beta-Colubrine. Reaction R13339: 10-Hydroxystrychnine + S-Adenosyl-L-methionine <=> beta-Colubrine + S-Adenosyl-L-homocysteine [EC 2.1.1.397]. Catalysed by hydroxystrychnine O-methyltransferase (OMT, K27787).
- beta-Colubrine => 11-Demethylbrucine. Reaction R13340: beta-Colubrine + [Reduced NADPH---hemoprotein reductase] + Oxygen <=> 11-Demethylbrucine + [Oxidized NADPH---hemoprotein reductase] + H2O [EC 1.14.14.190]. Catalysed by beta-colubrine 11-hydroxylase (K27788).
- Reaction R13341: 11-Demethylbrucine <=> Brucine. Catalysed by hydroxystrychnine O-methyltransferase (OMT, K27787).
- Reaction R05846: 4,21-Dehydrogeissoschizine <=> Cathenamine. Non-enzymatic.
- Cathenamine => Ajmalicine. Reaction R05847: Cathenamine + NADPH + H+ <=> Ajmalicine + NADP+.
- Ajmalicine => Serpentine. Reaction R05849: Ajmalicine + [Reduced NADPH---hemoprotein reductase] + Oxygen <=> Serpentine + [Oxidized NADPH---hemoprotein reductase] + 2 H2O + 2 H+ [EC 1.14.14.-]. Catalysed by alstonine synthase (CYP71AY1, K23494).
- Cathenamine => Tetrahydroalstonine. Reaction R05848: Cathenamine + NADPH + H+ <=> Tetrahydroalstonine + NADP+.
- Tetrahydroalstonine => Alstonine. Reaction R12282: Tetrahydroalstonine + [Reduced NADPH---hemoprotein reductase] + Oxygen <=> Alstonine + [Oxidized NADPH---hemoprotein reductase] + 2 H2O + 2 H+ [EC 1.14.14.-]. Catalysed by alstonine synthase (CYP71AY1, K23494).
- Reaction R05852: 4,21-Dehydrogeissoschizine <=> Stemmadenine.
- Reaction R05873: 4,21-Dehydrogeissoschizine <=> 19-epi-Cathenamine.
- 19-epi-Cathenamine => 19-epi-Ajmalicine. Reaction R05874: 19-epi-Cathenamine + NADPH + H+ <=> 19-epi-Ajmalicine + NADP+.
- 17-Dehydropreakuammicine => 17-Dehydropreakuammicine hydrate. Reaction R13382: 17-Dehydropreakuammicine + H2O <=> 17-Dehydropreakuammicine hydrate [EC 1.14.19.80]. Catalysed by (19E)-geissoschizine oxidase (GO, K27780).
- 17-Dehydropreakuammicine hydrate => Akuammicine. Reaction R13331: 17-Dehydropreakuammicine hydrate <=> Akuammicine + Formate [EC 1.14.19.80]. Catalysed by (19E)-geissoschizine oxidase (GO, K27780).
- Wieland-Gumlich aldehyde => Diaboline. Reaction R13335: Wieland-Gumlich aldehyde + Acetyl-CoA <=> Diaboline + CoA [EC 2.3.1.326]. Catalysed by (19E)-17,18-epoxy-17-hydroxycur-19-ene N-acetyltransferase (AT, K27785).
- Prestrychnine => Isostrychnine. Reaction R13337: Prestrychnine <=> Isostrychnine + CO2 + H2O. Non-enzymatic.
- Chanoclavine-I aldehyde => 6,8-Dimethyl-6,7,8,9-tetradehydroergoline. Reaction R12094: Chanoclavine-I aldehyde + H+ <=> 6,8-Dimethyl-6,7,8,9-tetradehydroergoline + H2O. Non-enzymatic.
- Agroclavine => 6,8-Dimethyl-6,7,8,9-tetradehydroergoline. Reaction R10229: Agroclavine + NADP+ <=> 6,8-Dimethyl-6,7,8,9-tetradehydroergoline + NADPH + H+ [EC 1.5.1.46]. Catalysed by agroclavine dehydrogenase (EASG, K21819).
- 4-Hydroxy-L-tryptophan => 4-Hydroxytryptamine. Reaction R11932: 4-Hydroxy-L-tryptophan <=> 4-Hydroxytryptamine + CO2 [EC 4.1.1.105]. Catalysed by L-tryptophan decarboxylase (PSID, K22433).
- Agroclavine => Elymoclavine. Reaction R12827: Agroclavine + NADPH + H+ + Oxygen <=> Elymoclavine + NADP+ + H2O [EC 1.14.13.-].
- Elymoclavine => Paspalic acid. Reaction R12828: Elymoclavine + 2 NADPH + 2 H+ + 2 Oxygen <=> Paspalic acid + 2 NADP+ + 3 H2O [EC 1.14.13.-]. Catalysed by cytochrome P450 monooxygenase CloA (CLOA, K25463).
- Reaction R12829: Paspalic acid <=> Lysergic acid.
- Reaction R12830: Lysergic acid <=> Ergotamine.

## Other compounds on the map
- D-Glucose (C00031)

Name of this pathway: Indole alkaloid biosynthesis
KEGG reference pathway map00901
Class: Metabolism > Biosynthesis of other secondary metabolites

## Modules
- Chanoclavine aldehyde biosynthesis, tryptophan => chanoclavine-I aldehyde (M00963)
- Psilocybin biosynthesis, tryptophan => psilocybin (M00962)
- Fumigaclavine biosynthesis, chanoclavine-I aldehyde => fumigaclavine C (M00964)
- Vinblastine biosynthesis, geissoschizine => vinblastine (M00965)
- Geissoschizine biosynthesis, tryptophan => geissoschizine (M00981)
- Ajmaline biosynthesis, geissoschizine => ajmaline (M00979)
- Strychnine biosynthesis, geissoschizine => strychnine (M00980)

## Related pathways
- Phenylalanine, tyrosine and tryptophan biosynthesis (map00400)
- Monoterpenoid biosynthesis (map00902)

## Cross-references
- GO: 0009709

## References
- Rijhwani SK and Shanks JV. Effect of elicitor dosage and exposure time on biosynthesis of indole alkaloids by Catharanthus roseus hairy root cultures. Biotechnol Prog 14:442-9 (1998) PMID:9622525
- Madyastha KM et al. S-Adenosyl-L-methionine: loganic acid methyltransferase. A carboxyl-alkylating enzyme from Vinca rosea. J Biol Chem 248:2497-501 (1973) PMID:4698228
- Treimer JF and Zenk MH. Purification and properties of strictosidine synthase, the key enzyme in indole alkaloid formation. Eur J Biochem 101:225-33 (1979) PMID:510306
- Geerlings A et al. Molecular cloning and analysis of strictosidine beta-D-glucosidase, an enzyme in terpenoid indole alkaloid biosynthesis in Catharanthus roseus. J Biol Chem 275:3051-6 (2000) doi:10.1074/jbc.275.5.3051
- Stockigt J et al. Synthesis of ajmalicine and related indole alkaloids by cell free extracts of Catharanthus roseus cell suspension cultures. FEBS Lett 70:267-70 (1976) PMID:11128
- St-Pierre B and De Luca V. A Cytochrome P-450 Monooxygenase Catalyzes the First Step in the Conversion of Tabersonine to Vindoline in Catharanthus roseus. Plant Physiol 109:131-139 (1995) doi:10.1104/pp.109.1.131
- Schroder G et al. Light-induced cytochrome P450-dependent enzyme in indole alkaloid biosynthesis: tabersonine 16-hydroxylase. FEBS Lett 458:97-102 (1999) doi:10.1016/S0014-5793(99)01138-2
- Sottomayor M et al. Purification and characterization of alpha-3',4'-anhydrovinblastine synthase (peroxidase-like) from Catharanthus roseus (L.) G. Don. FEBS Lett 428:299-303 (1998) PMID:9654153
- Furuya T et al. Biotransformation of tabersonine in cell suspension cultures of Catharanthus roseus. Phytochemistry 31:3065-8 (1992) PMID:1368411
- Laflamme P et al. Molecular and biochemical analysis of a madagascar periwinkle root-specific minovincinine-19-hydroxy-o-acetyltransferase. Plant Physiol 125:189-98 (2001) doi:10.1104/pp.125.1.189
- Jain S et al. The biosynthesis of beta-carboline and quinolizidine alkaloids of Alangium lamarckii. Phytochemistry 60:853-9 (2002) doi:10.1016/S0031-9422(02)00057-2
- Fricke J et al. Enzymatic Synthesis of Psilocybin. Angew Chem Int Ed Engl 56:12352-12355 (2017) doi:10.1002/anie.201705489
- PubMed ids linked to this entry: 10481044, 10652285, 11128, 11154328, 12150812, 12228585, 1368411, 28763571, 4698228, 510306, 9622525, 9654153
